Adenylyl-sulfate kinase (MET14, YKL001C, UniProt Q02196); also called ATP adenosine-5'-phosphosulfate 3'-phosphotransferase, Adenosine-5'-phosphosulfate kinase, APS kinase

Organism: Saccharomyces cerevisiae S288C
EC: 2.7.1.25
General function: Involved in ATP binding
Specific function: Catalyzes the synthesis of activated sulfate

Pathways:
Selenocompound metabolism (PW002472); Sulfur metabolism (PW002483); Purine metabolism (ec00230); Selenocompound metabolism (ec00450); Sulfur metabolism (ec00920)

Reactions:
Adenosine phosphosulfate + Adenosine triphosphate => Phosphoadenosine phosphosulfate + ADP + hydron
Adenosine phosphosulfate + Adenosine triphosphate => hydron + Phosphoadenosine phosphosulfate + ADP

Metabolites:
Adenosine triphosphate; Phosphoadenosine phosphosulfate; Adenosine phosphosulfate; hydron; ADP

Gene Ontology:
Function: catalytic activity; transferase activity; transferase activity, transferring phosphorus-containing groups; binding; nucleoside binding; purine nucleoside binding; adenyl nucleotide binding; adenyl ribonucleotide binding; ATP binding; kinase activity
Process: sulfur metabolic process; sulfate assimilation; metabolic process; cellular metabolic process

References:
PMID 1654509, PMID 1441752, PMID 8196765, PMID 17322287, PMID 14562106